iEcE24377_1341: Transport
Organism: Escherichia coli O139:H28 str. E24377A
15 reactions and 14 genes.

- N Ribosylnicotinamide [periplasm] → N Ribosylnicotinamide [cytosol]. Nicotinamide riboside transport, encoded by pnuC [EcE24377A_0779].
- H+ [periplasm] + Octadecanoate (n-C18:0) [periplasm] → H+ [cytosol] + Octadecanoate (n-C18:0) [cytosol]. Octadecanoate transport via proton symport, encoded by EcE24377A_2642.
- L-gulonate [extracellular space] ⇌ L-gulonate [periplasm]. L-gulonate transport, encoded by phoE [EcE24377A_0273] or ompN [EcE24377A_1560] or ompC [EcE24377A_2514].
- H+ [periplasm] + Octadecenoate (n-C18:1) [periplasm] → H+ [cytosol] + Octadecenoate (n-C18:1) [cytosol]. Octadecenoate transport via proton symport, encoded by EcE24377A_2642.
- H+ [periplasm] + Tetradecanoate (n-C14:0) [periplasm] → H+ [cytosol] + Tetradecanoate (n-C14:0) [cytosol]. Tetradecanoate transport via proton symport, encoded by EcE24377A_2644.
- Glycine betaine [periplasm] + H+ [periplasm] ⇌ Glycine betaine [cytosol] + H+ [cytosol]. Glycine betaine transport via proton symport (periplasm), encoded by proP [EcE24377A_4665].
- Dodecanoate (n-C12:0) [periplasm] + H+ [periplasm] → Dodecanoate (n-C12:0) [cytosol] + H+ [cytosol]. Dodecanoate transport via proton symport, encoded by EcE24377A_2644.
- H+ [periplasm] + Hexadecanoate (n-C16:0) [periplasm] → H+ [cytosol] + Hexadecanoate (n-C16:0) [cytosol]. Hexadecanoate transport via proton symport, encoded by EcE24377A_2640.
- H+ [periplasm] + Myo-Inositol [periplasm] → H+ [cytosol] + Myo-Inositol [cytosol]. Myo-inositol transport, no gene assigned.
- H+ [extracellular space] + Myo-Inositol [extracellular space] ⇌ H+ [cytosol] + Myo-Inositol [cytosol]. Inositol transport in via proton symport, no gene assigned.
- 1-deoxy-D-xylulose [extracellular space] ⇌ 1-deoxy-D-xylulose [periplasm]. 1-deoxy-d-xyluose transport, encoded by phoE [EcE24377A_0273] or ompN [EcE24377A_1560] or ompC [EcE24377A_2514].
- Chitobiose [periplasm] + Phosphoenolpyruvate [cytosol] → Chitobiose-6-phosphate [cytosol] + Pyruvate [cytosol]. Chitobiose transport via PTS, encoded by chbA [EcE24377A_1957] and chbB [EcE24377A_1959] and chbC [EcE24377A_1958] and ptsH [EcE24377A_2702] and ptsI [EcE24377A_2703]. Closed in the default model.
- Tricarballylate [extracellular space] → Tricarballylate [periplasm]. Tricarballylate transport into periplasm, no gene assigned.
- L-Leucine [periplasm] + Sodium [periplasm] ⇌ L-Leucine [cytosol] + Sodium [cytosol]. L-leucine transport in via sodium symport, encoded by brnQ [EcE24377A_0431].
- 4-Hydroxy-L-threonine [extracellular space] ⇌ 4-Hydroxy-L-threonine [periplasm]. 4-hydroxy-L-threonine transport, encoded by phoE [EcE24377A_0273] or ompN [EcE24377A_1560] or ompC [EcE24377A_2514].

Genes: pnuC, EcE24377A_2642, phoE, ompN, ompC, EcE24377A_2644, proP, EcE24377A_2640, chbA, chbB, chbC, ptsH, ptsI, brnQ